Operon: mrcA
Species: Escherichia coli K-12 MG1655
Database: RegulonDB 14.5
Location: 3522871-3525423, forward strand
Promoter sequences: the transcription start is the capital letter

Genes in order:
1. mrcA (b3396): peptidoglycan glycosyltransferase / peptidoglycan DD-transpeptidase MrcA

Transcription units:
- mrcA, from promoter mrcAp, start -45 from mrcA, sequence tatcacccgtcactctgacgggtatatcaatgcgtctggcttgcctttatactaccgcgcGtttgtttataaactgcccaa; ends at a mapped terminator. Weak evidence.
